MNXR201479: reaction in the MetaNetX namespace

Reaction: octadecanoyl-CoA (MNXM1104352) + 2-(9Z-octadecenoyl)-sn-glycero-3-phosphoethanolamine (MNXM1369649) = 1-octadecanoyl-2-(9Z-octadecenoyl)-sn-glycero-3-phosphoethanolamine (MNXM32527) + CoA (MNXM727276)
Mass and charge balanced.
Compounds:
- octadecanoyl-CoA (MNXM1104352; chebi:57394), C39H66N7O17P3S, charge -4, SMILES CCCCCCCCCCCCCCCCCC(=O)SCCNC(=O)CCNC(=O)[C@H](O)C(C)(C)COP(=O)([O-])OP(=O)([O-])OC[C@H]1O[C@@H](N2C=NC3=C2N=CN=C3N)[C@H](O)[C@@H]1OP(=O)([O-])[O-]
- 2-(9Z-octadecenoyl)-sn-glycero-3-phosphoethanolamine (MNXM1369649; chebi:76088), C23H46NO7P, charge 0, SMILES CCCCCCCC/C=C\CCCCCCCC(=O)O[C@H](CO)COP(=O)([O-])OCC[NH3+]
- 1-octadecanoyl-2-(9Z-octadecenoyl)-sn-glycero-3-phosphoethanolamine (MNXM32527; chebi:75038), C41H80NO8P, charge 0, SMILES CCCCCCCC/C=C\CCCCCCCC(=O)O[C@H](COC(=O)CCCCCCCCCCCCCCCCC)COP(=O)([O-])OCC[NH3+]
- CoA (MNXM727276; chebi:57287), C21H32N7O16P3S, charge -4, SMILES CC(C)(COP(=O)([O-])OP(=O)([O-])OC[C@H]1O[C@@H](N2C=NC3=C2N=CN=C3N)[C@H](O)[C@@H]1OP(=O)([O-])[O-])[C@@H](O)C(=O)NCCC(=O)NCCS

The same reaction in each source database:
- Rhea 70579: 2-(9Z-octadecenoyl)-sn-glycero-3-phosphoethanolamine + octadecanoyl-CoA = 1-octadecanoyl-2-(9Z-octadecenoyl)-sn-glycero-3-phosphoethanolamine + CoA
